Phenylalanine metabolism in Komagataella phaffii GS115
Subsystem of OptFlux repository model iLC915, a genome-scale metabolic model of Komagataella phaffii GS115. It holds 3 reactions and 2 genes.

1. 3-(indol-3-yl)pyruvate carboxy-lyase
   Phenylpyruvate_C9H8O3 -> CO2_CO2 + Phenylacetaldehyde_C8H8O  (cytoplasm)
   Genes: PAS_chr3_0095 or PAS_chr4_0314

2. Phenylacetaldehyde:NAD+ oxidoreductase
   NAD+_C21H28N7O14P2 + H2O_H2O + Phenylacetaldehyde_C8H8O -> NADH_C21H29N7O14P2 + Phenylacetic acid_C8H8O2 + H+_H  (cytoplasm)

3. unclear reaction
   Phenylacetic acid_C8H8O2 -> 4-Hydroxyphenylacetate_C8H8O3  (cytoplasm)